MNXR204960: reaction in the MetaNetX namespace

Reaction: L-aspartate (MNXM1364497) + H(+) (MNXM1) + glycine (MNXM29) = Glycyl-Aspartate (MNXM1371300) + H2O (WATER)
Mass and charge balanced.
Compounds:
- L-aspartate (MNXM1364497; chebi:29991), C4H6NO4, charge -1, SMILES [NH3+][C@@H](CC(=O)[O-])C(=O)[O-]
- H(+) (MNXM1; mnx:PROTON), H, charge 1, SMILES [H+]
- glycine (MNXM29; chebi:57305), C2H5NO2, charge 0, SMILES [NH3+]CC(=O)[O-]
- Glycyl-Aspartate (MNXM1371300; chebi:193741), C6H10N2O5, charge 0, SMILES NCC(=O)NC(CC(=O)O)C(=O)O
- H2O (WATER; mnx:WATER), H2O, charge 0, SMILES [H]O[H]

The same reaction in each source database:
- VMH GLYASP1c: Water + Glycyl-L-aspartate => Glycine + L-aspartate
